post-chaperonin tubulin folding pathway (GO:0007023)
GO-CAM causal activity model. Organism: Schizosaccharomyces pombe.

Activities:
1. unfolded protein holdase activity, enabled by prefoldin complex (made of pfd1, pfd2, pfd3, pfd4, pfd5, pfd6) [GO_REF:0000111]
   input: nda3; nda2; atb2
   occurs in: cytosol [GO_REF:0000111]
   part of: protein folding [GO_REF:0000111]
   provides input for step 2 (chaperonin-containing T-complex ATP-dependent protein folding chaperone) [GO_REF:0000111]
2. ATP-dependent protein folding chaperone, enabled by chaperonin-containing T-complex (made of cct1, cct2, cct3, cct4, cct5, cct6, cct7, cct8) [GO_REF:0000111]
   occurs in: cytosol [GO_REF:0000111]
   part of: protein folding [GO_REF:0000111]
   provides input for step 3 (alp31 protein folding chaperone) [GO_REF:0000111]; step 4 (alp1 protein folding chaperone) [GO_REF:0000111]
3. protein folding chaperone, enabled by alp31 [PMID 10978278]
   input: nda3 [PMID 10978278]
   occurs in: cytosol [PMID 16823372]
   part of: post-chaperonin tubulin folding pathway [GO_REF:0000002, PMID 10978278]
   provides input for step 4 (alp1 protein folding chaperone)
4. protein folding chaperone, enabled by alp1 [PMID 9450991]
   input: nda3 [GO_REF:0000111]
   occurs in: cytosol [PMID 16823372]
   part of: post-chaperonin tubulin folding pathway [GO_REF:0000002]
   provides input for step 7 (tbc1 GTPase activator activity) [PMID 9450991]
5. protein folding chaperone, enabled by alp11
   input: nda2 [GO_REF:0000111]; atb2 [GO_REF:0000111]
   occurs in: cytosol [PMID 16823372]
   part of: post-chaperonin tubulin folding pathway [PMID 10473641]
   provides input for step 6 (alp21 protein folding chaperone)
6. protein folding chaperone, enabled by alp21
   occurs in: cytosol [PMID 16823372]
   part of: post-chaperonin tubulin folding pathway [GO_REF:0000033]
   provides input for step 7 (tbc1 GTPase activator activity)
7. GTPase activator activity, enabled by tbc1 [GO_REF:0000024]
   occurs in: cytoplasm [GO_REF:0000033, PMID 22146723]
   part of: post-chaperonin tubulin folding pathway [GO_REF:0000002]
   is constitutively upstream of step 8 (tubulin complex structural constituent of cytoskeleton) [GO_REF:0000024]
8. structural constituent of cytoskeleton, enabled by tubulin complex

Gene products: alp1, alp11, alp21, alp31, atb2, cct1, cct2, cct3, cct4, cct5, cct6, cct7, cct8, nda2, nda3, pfd1, pfd2, pfd3, pfd4, pfd5, pfd6, tbc1